selectin, platelet
KEGG ortholog K06496
Symbol: SELP, CD62P

Pathways
- Cell adhesion molecules (map04514)
- Neutrophil extracellular trap formation (map04613)
- Malaria (map05144)
- Staphylococcus aureus infection (map05150)
- Coronavirus disease - COVID-19 (map05171)
- Lipid and atherosclerosis (map05417)

Functional classification
- KEGG Orthology (KO) > Brite Hierarchies > Protein families: signaling and cellular processes > Cell adhesion molecules
- KEGG Orthology (KO) > Brite Hierarchies > Protein families: signaling and cellular processes > CD molecules
- KEGG Orthology (KO) > Brite Hierarchies > Protein families: signaling and cellular processes > Glycosaminoglycan binding proteins
- KEGG Orthology (KO) > Brite Hierarchies > Protein families: signaling and cellular processes > Lectins
- Cell adhesion molecules > Lectins > Selectins and C-type lectins
- CD molecules > Proteins
- Glycosaminoglycan binding proteins > Heparan sulfate / Heparin > Adhesion molecules of cell surface
- Lectins > C-Type lectins > Selectins

Genes in model organisms
- Homo sapiens (human): SELP
- Mus musculus (house mouse): Selp
- Rattus norvegicus (rat): Selp
- Danio rerio (zebrafish): selp

References
- Johnston GI et al. Cloning of GMP-140, a granule membrane protein of platelets and endothelium: sequence similarity to proteins involved in cell adhesion and inflammation. Cell 56:1033-44 (1989) PMID:2466574
- Chen M and Geng JG. P-selectin mediates adhesion of leukocytes, platelets, and cancer cells in inflammation, thrombosis, and cancer growth and metastasis. Arch Immunol Ther Exp (Warsz) 54:75-84 (2006) doi:10.1007/s00005-006-0010-6
